Relations of Homo sapiens CARINH in Comparative Toxicogenomics Database, through Pathway Commons

CARINH is affected by aflatoxin B1 [PMID 27153756]; all-trans-retinoic acid [PMID 23830798, 33167477]; benzo[a]pyrene [PMID 27901495]; bisphenol A [PMID 31601247]; bisphenol F [PMID 31601247]; crotonaldehyde [PMID 20471460]; cyclosporin A [PMID 27989131]; folic acid [PMID 21867686]; fulvestrant [PMID 31601247]; nickel atom [PMID 24768652, 25583101].